bisphenol A
Rattus, Comparative Toxicogenomics Database, MeSH C006780

Interactions in context:
- ABCC2 protein affects the export of bisphenol A analog (PMID 15466492)
